Illustration of the cellular context and key processes in which MPEG1 is implicated
Ancient but Not Forgotten: New Insights Into MPEG1, a Macrophage Perforin-Like Immune Effector. Charles Bayly-Jones, et al. Front Immunol. 2020;11:581906. PMC7593815, F2

Illustration of the cellular context and key processes in which MPEG1 is implicated. (i) MPEG1 is constitutively expressed in macrophages and phagocytes. (ii, iii, iv) Type II IFN, TNFα and LPS signaling are involved in the regulation of MPEG1 expression. (v) Surface bound MPEG1 is essential for the correct assembly and signaling of the type I IFN pathway. (vi) MPEG1 is expressed either as a membrane tethered isoform (MPEG1) or as a secreted, truncated form (MPEG1b). (vii) LPS and IFNγ signaling are important for triggering monoubiquitination of MPEG1 in EEA1+ vesicles. Some pathogens produce CIF which inhibits the monoubiquitination of MPEG1 and confers resistance. (viii) Once monoubiquitinated, EEA1+/MPEG1+ vesicles traffic to and fuse with the early phagosome. The phagocytic and secretory pathways cooperate to enrich intracellular compartments with MPEG1 to aid in the disruption and killing of engulfed microbes. Proteases (scissors) may be important for MPEG1 function. (ix) As phagosomal and endosomal vesicles become acidified, MPEG1 is activated to form lytic pores. Figure produced with BioRender.

Possible Homo sapiens genes, matched automatically to the figure's text: IFNG, MYD88, TNF, EGI
Possible Mus musculus genes, matched automatically to the figure's text: Ifng, Myd88, Tnf, st
